Metabolomics workflow
A guide to interrogating immunometabolism. Kelsey Voss, et al. Nat Rev Immunol. ;21(10):637-652. PMC8478710, F4

Experimental design: serial sampling or isotope tracing techniques measure pathway activities. Sample preparation and duration of isotope labelling depend on the metabolites and metabolic pathways of interest. Metabolomics at a single time point provides static metabolite levels. Flux measurements require collection of samples as a function of time. Metabolite extraction: after sample harvest, near instantaneous enzyme inactivation is crucial to achieve a representative metabolite profile. Metabolite detection: metabolite extracts are subjected to chromatography-coupled mass spectrometry to separate metabolites based on chemical properties and m/z, followed by detection and quantification. Data analysis: schematic example of [1,2-13C2]glucose incorporation into glycolysis and the pentose phosphate pathway (PPP). 13C-[abeWed carbons are depicted in red; unlabelled carbons in white. Metabolites are identified based on expected m/z. Absolute or relative quantification shows changes in metabolite levels and can reveal pathways of interest. For tracing experiments, tracer incorporation and pathway activity are assessed by the isotope labelling pattern. Glucose incorporation into glycolysis results in partially labelled lactate (M+2) whereas glucose-derived lactate from the PPP results in M+1 lactate. DHAP, dihydroxyacetone phosphate; FACS, fluorescence-activated cell sorting; G6P, glucose 6-phosphate; Pyr, pyruvate; R5P, ribose 5-phosphate; 6PG, 6-phosphogluconate.
